MNXR132624: beta-apiosyl-beta-glucosidase

Reaction: beta-D-glucose + H(+) + 4-nitrophenol = 4-nitrophenyl beta-D-glucoside + H2O
Mass and charge balanced.
EC numbers: 3.2.1.161 (beta-apiosyl-beta-glucosidase); 3.2.1.188 (avenacosidase); 3.2.1.21 (beta-glucosidase); 3.2.1.23 (beta-galactosidase); 3.2.1.25 (beta-mannosidase); 3.2.1.3 (glucan 1,4-alpha-glucosidase); 3.2.1.37 (xylan 1,4-beta-xylosidase); 3.2.1.45 (glucosylceramidase); 3.2.1.58 (glucan 1,3-beta-glucosidase); 3.2.1.74 (glucan 1,4-beta-glucosidase)

The same reaction in each source database:
- SABIO-RK 14105: H2O + p-Nitrophenyl-alpha-D-glucoside = beta-D-Glucose + p-Nitrophenol
- SABIO-RK 9844: H2O + p-Nitrophenyl-beta-D-glucoside = beta-D-Glucose + p-Nitrophenol
